Pathway figure: Cross-talk between cancer cells and cancer-associated fibroblasts (CAFs) in the regulation of miRNA expression
Paper: MicroRNA in Metabolic Re-Programming and Their Role in Tumorigenesis. Marco Tomasetti, et al. Int J Mol Sci. 2016 May;17(5):754. PMC4881575, F2

Caption: Cross-talk between cancer cells and cancer-associated fibroblasts (CAFs) in the regulation of miRNA expression. In the tumour microenvironment, the cross-talk between the carcinoma cells and CAFs yields soluble factors inducing downregulation of endothelial cell-specific miRNAs, such as miR-126, with resulting induction of proliferation, angiogenesis and malignancy. Restoration of miR-126 inhibits the IRS-AKT pathway, thus initiating a metabolic programme leading to high autophagic flux and HIF1α stabilisation, plus angiogenesis inhibition incompatible with tumour progression.
